*Pyrimidine Metabolism in Trypanosoma cruzi Dm28c
Subsystem of iIS312, a genome-scale metabolic model of Trypanosoma cruzi Dm28c. It holds 15 reactions and 10 genes.

1. DUTP diphosphatase (DUTPDPm), EC 3.6.1.-, 3.6.1.23, 3.6.1.9
   DUTP + H2O -> DUMP + H+ + Diphosphate  (mitochondria)
   Genes: TCDM_01832
   Rhea 10251, 10249; KEGG R02100; MetaNetX MNXR97822

2. Deoxyuridine kinase (ATP:Deoxyuridine), mitochondrial (DURIK1m), EC 2.7.1.145, 2.7.1.21
   ATP C10H12N5O13P3 + Deoxyuridine <-> ADP C10H12N5O10P2 + DUMP + H+  (mitochondria)
   Genes: TCDM_09578
   Rhea 28209, 28206; KEGG R02099; MetaNetX MNXR97817

3. DUTP diphosphatase, nuclear (DUTPDPn), EC 3.6.1.-, 3.6.1.23, 3.6.1.9
   DUTP + H2O -> DUMP + H+ + Diphosphate  (nucleus)
   Genes: TCDM_01832
   Rhea 10251, 10249; KEGG R02100; MetaNetX MNXR97822

4. Thymidine kinase (ATP:thymidine) (TMDK1m), EC 2.7.1.145, 2.7.1.21
   ATP C10H12N5O13P3 + Thymidine -> ADP C10H12N5O10P2 + DTMP + H+  (mitochondria)
   Genes: TCDM_09578
   Rhea 19130, 19132; KEGG R01567; MetaNetX MNXR104885

5. Uracil phosphoribosyltransferase (UPPRT), EC 2.4.2.9
   5-Phospho-alpha-D-ribose 1-diphosphate + Uracil <-> Diphosphate + UMP  (cytosol)
   Genes: TCDM_07304
   Rhea 13018, 13019; KEGG R00966; MetaNetX MNXR105142

6. CTP synthase (NH3) (CTPS1n)
   ATP + Ammonium + UTP -> ADP + CTP + 2 H+ + Phosphate  (nucleus)
   Genes: TCDM_01016

7. CTP synthase (glutamine) (CTPS2n)
   ATP + L-Glutamine + H2O + UTP -> ADP + CTP + L-Glutamate + 2 H+ + Phosphate  (nucleus)
   Genes: TCDM_01016

8. YUMP synthetase (YUMPS)
   Alpha-D-Ribose 5-phosphate + Uracil -> H2O + Pseudouridine 5 phosphate  (cytosol)
   Genes: TCDM_03187 or TCDM_05356 or TCDM_07113 or TCDM_07812
   MetaNetX MNXR103310

9. Cytidylate kinase (CMP) (CYTK1), EC 2.7.4.25, 2.7.4.14
   ATP C10H12N5O13P3 + CMP <-> ADP C10H12N5O10P2 + CDP  (cytosol)
   Rhea 11603, 11601; KEGG R00512; MetaNetX MNXR97047

10. Cytidylate kinase (CMP),nuclear (CYTK1n), EC 2.7.4.25, 2.7.4.14
   ATP + CMP <-> ADP + CDP  (nucleus)
   Rhea 11603, 11601; KEGG R00512; MetaNetX MNXR97047

11. Cytidylate kinase (dCMP) (CYTK2), EC 2.7.4.13, 2.7.4.14, 2.7.4.25
   ATP C10H12N5O13P3 + DCMP <-> ADP C10H12N5O10P2 + DCDP  (cytosol)
   Rhea 25096, 25094; KEGG R01665; MetaNetX MNXR97053

12. DCMP deaminase (DCMPDA), EC 3.5.4.12
   DCMP + H2O + H+ <-> DUMP + Ammonium  (cytosol)
   Rhea 22925, 22927; KEGG R01663; MetaNetX MNXR97185

13. Thymidylate synthase (TMDS), EC 2.1.1.45
   DUMP + 5,10-Methylenetetrahydrofolate -> 7,8-Dihydrofolate + DTMP  (cytosol)
   Genes: TCDM_01885
   Rhea 12106, 12104; KEGG R02101; MetaNetX MNXR104889

14. Dihydrofolate reductase (DHFR), EC 1.5.1.3
   7,8-Dihydrofolate + H+ + NADPH <-> NADP+ + 5,6,7,8-Tetrahydrofolate  (cytosol)
   Genes: TCDM_01885
   Rhea 15010, 15009; KEGG R00939; MetaNetX MNXR97401

15. DTMP kinase (DTMPK), EC 2.7.4.13, 2.7.4.12, 2.7.4.9
   ATP C10H12N5O13P3 + DTMP <-> ADP C10H12N5O10P2 + DTDP  (cytosol)
   Genes: TCDM_07688
   Rhea 13520, 13518; KEGG R02094; MetaNetX MNXR97804